Olfr618 (MGI:MGI:3030452)
Organism: Mus musculus
Type: Gene Ontology causal activity model

Annotated activities:
- Or52z13 acts causally upstream of or within sensory perception of smell [sequence alignment: PMID 14611657]
- Or52z13 acts causally upstream of or within G protein-coupled receptor signaling pathway [sequence alignment: PMID 14611657]
- Or52z13 has olfactory receptor activity [sequence alignment: PMID 14611657]
Other statements:
- Or52z13 (located in membrane) [sequence alignment: PMID 14611657]